Causal activity model. Organism: Mus musculus.

1. long-chain fatty acyl-CoA binding, enabled by Fabp1 [PMID 14516204]
   input: oleoyl-CoA [PMID 14516204]
   occurs in: liver [PMID 14516204]; cytosol [PMID 14516204]
   also binds cis-parinaroyl-CoA

2. activity of Fabp1 [PMID 14516204]
   is causally upstream of or within step 3 (gene expression) [PMID 14516204]

3. gene expression
   input: Dbi [PMID 14516204]; Scp2 [PMID 14516204]

4. activity of Fabp1 [PMID 14516204]
   is causally upstream of or within step 5 (long-chain fatty acid metabolic process) [PMID 14516204]

5. long-chain fatty acid metabolic process
   input: long-chain fatty acyl-CoA [PMID 14516204]

6. activity of Fabp1 [PMID 14516204]
   is causally upstream of or within step 7 (phospholipid metabolic process) [PMID 14516204]

7. phospholipid metabolic process
   occurs in: liver [PMID 14516204]

8. activity of Fabp1 [PMID 14516204]
   is causally upstream of or within step 9 (cholesterol metabolic process) [PMID 14516204]

9. cholesterol metabolic process
   occurs in: liver [PMID 14516204]

10. activity of Fabp1 [PMID 14516204]
   is causally upstream of or within step 11 (triglyceride metabolic process) [PMID 14516204]

11. triglyceride metabolic process
   occurs in: liver [PMID 14516204]

Gene products: Dbi, Fabp1, Scp2

Model: Fabp1 mouse PMID:14516204